# Deutenzalutamide (USAN)
KEGG drug D12303

## Properties
  Formula: C21H16F4N4O2S
  Exact mass: 467.1118
  Mol weight: 464.44

## Efficacy
  Antineoplastic, Androgen receptor antagonist

## Targets
  NR3C4 (AR)

## Pathways of the targets
  Pathways in cancer (hsa05200)

## Class
  Antineoplastic
  DG01591  Androgen receptor antagonist
  DG01624  Flutamide-type antiandrogen

## Classification
  Drug groups > Antineoplastic > DG01591  Androgen receptor antagonist > DG01624  Flutamide-type antiandrogen
  Target-based classification of drugs > Nuclear receptors > Estrogen like receptors > 3-Ketosteroid receptor > NR3C4 (AR)

## Comment
  Treatment of prostate cancer

## Cross-references
  CAS: 1443331-82-5
  PubChem: 497620716
